Pathway: L-methionine biosynthesis via de novo pathway
Organism: Sulfurisphaera tokodaii (strain DSM 16993 / JCM 10545 / NBRC 100140 / 7) (Sulfolobus tokodaii)

Class: Amino-acid biosynthesis

Member: Methionine synthase, gene metE (STK_03850), UniProt Q975N4, EC 2.1.1.-
  Cofactors: Zn(2+)
  Function: Catalyzes the transfer of a methyl group to L-homocysteine resulting in methionine formation. The physiological methyl donor is unknown.
  Evidence for the pathway: by sequence model

Sub-pathway: L-homoserine from L-aspartate
Step 3 of 3: Homoserine dehydrogenase, gene hom (STK_15190), UniProt F9VNG5, EC 1.1.1.3
  L-aspartate 4-semialdehyde + NADPH + H(+) => L-homoserine + NADP(+) [RHEA:15761] PMID:29636528
  L-aspartate 4-semialdehyde + NADH + H(+) => L-homoserine + NAD(+) [RHEA:15757] PMID:29124164, PMID:29636528, PMID:35835834
  Cofactors: a metal cation
  Regulation: Inhibited by cysteine.
  Evidence for the pathway: curator inference (PMID:35835834)
